# The Lead Resistance Fusion Protein (PbrBC) Family (TC 9.B.105)

Transporter Classification Database family. Class 9: Incompletely Characterized Transport Systems; subclass 9.B: Putative transport proteins. Superfamily: Phospholipid Transporter/Phosphatase (PL-TP) Superfamily. 32 transport systems.

9.B.105.1.1  PbrB/C fusion protein of 358 aas and 10 - 12 TMSs. Confers resistance to Pb2+ (Taghavi et al., 2009). May be a phosphatase. While PbrA non-specifically exported Pb2+, Zn2+ and Cd2+, a specific increase in lead resistance is observed when PbrA and PbrB are coexpressed. Possibly Pb2+ is exported from the cytoplasm by PbrA and then sequestered as a phosphate salt with the inorganic phosphate produced by PbrB. Similar operons containing genes for heavy metal translocating ATPases and phosphatases can be found in many different bacterial species, suggesting that lead detoxification through active efflux and sequestration is a common lead-resistance mechanism (Hynninen et al. 2009).
  Example: PbrB/C fusion protein of Ralstonia (Cupriavidus) metallidurans (Q58AJ7) [Bacteria]
  Protein: Q58AJ7 - PbrB/pbrC lead resistance fusion protein - Ralstonia metallidurans (strain CH34 / ATCC 43123 / DSM 2839) - 10 TMS
  PMIDs: 7766206, 11544228
  Pfam: PF01569, PF01252

9.B.105.1.2  Hypothetical protein, HEAR1543. Residues 1-200 45% identity to PbrB which has 312 aas with 6 TMSs. The c-terminal domain contains a DUF3703 domain.
  Example: HEAR1543 of Herminiimonas arsenicoxydans (A4G5C1) [Bacteria]
  Protein: A4G5C1 - Putative uncharacterized protein - Herminiimonas arsenicoxydans - 6 TMS
  PMIDs: 17432936
  Pfam: PF12487, PF01569

9.B.105.1.3  Undecaprenyl-diphosphatase BcrC (EC 3.6.1.27) (Undecaprenyl pyrophosphate phosphatase)BacteriabcrC of Bacillus subtilis
  Protein: bcrC (P94571) - Undecaprenyl-diphosphatase BcrC - Bacillus subtilis (strain 168) - 5 TMS - Cell membrane / Multi-pass membrane protein
  PMIDs: 9353933, 9384377, 12399481, 14612242, 12486040, 15946938, 18156261
  Pfam: PF01569

9.B.105.1.4  Hypothetical protein
  Example: HP of Rhodopirellula baltica [Planctomycetes]
  Protein: lspA (Q7UF32) - Lipoprotein signal peptidase - Rhodopirellula baltica (strain DSM 10527 / NCIMB 13988 / SH1) - 5 TMS - Cell inner membrane / Multi-pass membrane protein

9.B.105.1.5  Lipoprotein signal peptidase of the Peptidase A8 Superfamily; IspA: geranyltranstransferase (Farnesyl-diphosphate synthase).
  Example: Peptidase of Clostridium cellulolyticum [Firmicutes]
  Protein: B8I766 - Lipoprotein signal peptidase - Clostridium cellulolyticum (strain ATCC 35319 / DSM 5812 / JCM 6584 / H10) - 3 TMS - Cell membrane / Multi-pass membrane protein

9.B.105.1.6  Putative phosphatase of 178 aas and 4 TMSs.
  Example: Putative phosphatase of Leptospira interrogans [Spirochaetes]
  Protein: Q8F9Y4 - Acid phosphatase - Leptospira interrogans serogroup Icterohaemorrhagiae serovar Lai (strain 56601) - 3 TMS

9.B.105.1.7  Uncharacterized protein of 188 aas and 5 or 6 TMSs
  Example: UP of Bdellovibrio bacteriovorus
  Protein: BD_RS11130 (Q6MKG1) - Uncharacterized protein - Bdellovibrio bacteriovorus (strain ATCC 15356 / DSM 50701 / NCIB 9529 / HD100) - 5 TMS

9.B.105.1.8  Lipoprotein signal peptidase of 310 aas and 6 TMSs, IspA.
  Example: IspA of Bdellovibrio bacteriovorus
  Protein: BD_RS14860 (Q6MIB9) - Lipoprotein signal peptidase - Bdellovibrio bacteriovorus (strain ATCC 15356 / DSM 50701 / NCIB 9529 / HD100) - 6 TMS - Cell inner membrane / Multi-pass membrane protein

9.B.105.1.9  Uncharacterized protein of 141 aas and 4 TMSs (Hug et al. 2016).
  Example: UP of Candidatus Peribacter riflensis
  Protein: ALM14817 - ALM14817.1 lipoprotein signal peptidase - Candidatus Peribacter riflensis - 4 TMS

9.B.105.1.10  Plasma-membrane-bound acidic pyrophosphatase (exo-PPase) of 206 aas and 5 TMSs. It represents proteins with the conserved phosphatase motif KxxxxxRP-(x12-54)-PSGH-(x31-54)-SRxxxxxHxxxD. Phosphatase or pyrophosphatase activity was described for the Sulfolobus acidocaldarius protein. It may function in resistance to the peptide antibiotic bacitracin (Moll and Schäfer 2004).
  Example: ExoPPase of Sulfolobus acidocaldarius
  Protein: CAD79428.1 - exo-ppase - Sulfolobus acidocaldarius - 5 TMS

9.B.105.2.1  Putative phosphatase of 321 aas and 9 TMSs
  Example: Putative phosphatase of Leptospira interrogans [Spirochaetes]
  Protein: Q8F224 - Membrane associated acid phosphatase - Leptospira interrogans serogroup Icterohaemorrhagiae serovar Lai (strain 56601) - 9 TMS

9.B.105.2.2  Membrane-associated phospholipid phosphatase of 223 aas and 6 TMSs.
  Example: Phosphatase of Lactobacillus paracasei
  Protein: S2NE98 - Membrane-associated phospholipid phosphatase - Lactobacillus paracasei subsp. paracasei Lpp225 - 6 TMS

9.B.105.2.3  YodM (PgpB), the principal phosphatidylglycerol phosphate (PGP) phosphatase of 203 aas and 5 or 6 TMSs in B. subtilis. The crystal structure is known (Ghachi et al. 2017).
  Example: PgpB of Bacillus subtilis
  Protein: pgpB (O34349) - Phosphatidylglycerophosphatase B - Bacillus subtilis (strain 168) - 5 TMS - Cell membrane / Multi-pass membrane protein
  Structures: 5JKI, 6FMX

9.B.105.2.4  Phosphatase PAP2 family proteinof 237 aas and 6 TMSs.
  Example: PAP2 family protein of Maritimibacter alkaliphilus
  Protein: WP_050771967.1 - phosphatase PAP2 family protein - Maritimibacter alkaliphilus - 6 TMS

9.B.105.3.1  Putative phosphatidate phosphatase of 412 aas and 8 TMSs, Ppp
  Example: Ppp of Lucilia cuprina
  Protein: KNC21034 - KNC21034.1 putative phosphatidate phosphatase - Lucilia cuprina - 8 TMS

9.B.105.3.2  Diacylglycerol pyrophosphate (DGPP) phosphatase catalyzes the dephosphorylation of diacylglycerol diphosphate (DGPP) to phosphatidate (PA) and the subsequent dephosphorylation of PA to diacylglycerol (DAG). It regulates intracellular DGPP and PA levels, which play a signaling role in stress responses. Can also use lysophosphatidic acid (LPA) and phosphatidylglycerophosphate as substrates. Substrate preference is DGPP > LPA > PA. Activity is independent of a divalent cation ion (Wu et al. 1996). The protein probably has 6 TMSs with two 3-TMS repeats.
  Example: DGPP phosphatase of Saccharomyces cerevisiae (Baker's yeast)
  Substrates: 1,2-diacylglycerol 3-diphosphate, 1-acyl-sn-glycerol 3-phosphate, phosphatidic acid
  Protein: DPP1 (Q05521) - Diacylglycerol pyrophosphate phosphatase 1 - Saccharomyces cerevisiae (strain ATCC 204508 / S288c) (Baker's yeast) - 5 TMS - Vacuole membrane / Multi-pass membrane protein

9.B.105.3.3  Putative phosphatase of 223 aas and 5 TMSs.
  Example: Putative phosphatase of Bdellovibrio exovorus
  Protein: M4VBQ9 - Uncharacterized protein - Bdellovibrio exovorus JSS - 5 TMS

9.B.105.3.4  Putative phospholipid phosphatase of 326 aas and 8 TMSs
  Example: PL phosphatase of Lactobacillus rhamnosis
  Protein: C7T8U7 - Phospholipid phosphatase - Lactobacillus rhamnosus (strain ATCC 53103 / GG) - 8 TMS

9.B.105.3.5  Highly similar to Homo sapiens plasticity related gene 3 (PRG-3) of 301 aas and 5 or 6 putative TMSs.
  Example: PRG3 of Homo sapiens
  Protein: B7Z8R9 - cDNA FLJ57474, highly similar to Homo sapiens plasticity related gene 3 (PRG-3), transcript variant 1, mRNA - Homo sapiens (Human) - 5 TMS - Membrane / Multi-pass membrane protein

9.B.105.4.1  Uncharacterized protein of 217 aas and 8 TMSs in a 2 + 2 + 2 + 2 arrangement.
  Example: UP of Desulfitobacterium hafniense
  Protein: B8FV27 - Uncharacterized protein - Desulfitobacterium hafniense (strain DCB-2 / DSM 10664) - 8 TMS

9.B.105.4.2  Uncharacterized protein of 201 aas and 6 TMSs. Annotated as a phosphoesterase PA-phosphatase-like protein of the PAP2 superfamily.
  Example: PAP2 protein of Methanobacterium formicicum
  Protein: WP_048084393.1 - hypothetical protein - Methanobacterium formicicum - 6 TMS

9.B.105.4.3  Uncharacterized protein of 206 aas and 6 TMSs. Shows some sequence similarity with 9.A.29.3.2 (e-valute of 0.0008 over 118 aas).
  Example: UP of Streptomyces sulphureus
  Protein: WP_019546689.1 - hypothetical protein - Streptomyces sulphureus - 6 TMS

9.B.105.4.4  Putative uncharacterized phosphatase of 191 aas and 6 TMSs.
  Example: PAP2 family protein of Candidatus Beckwithbacteria bacterium
  Protein: PIS09479.1 - hypothetical protein COT75_01260 - Candidatus Beckwithbacteria bacterium CG10_big_fil_rev_8_21_14_0_10_34_10 - 6 TMS

9.B.105.4.5  Putative phosphatase PAP2 family protein of 193 aas and 6 TMSs.
  Example: PAP2 family protein of Micromonospora wenchangensis
  Protein: WP_088641900.1 - phosphatase PAP2 family protein - Micromonospora wenchangensis - 6 TMS

9.B.105.4.6  Uncharacterized protein of 230 aas and 6 putative TMSs
  Example: UP of Chitinophaga sp.
  Protein: WP_157304638.1 - hypothetical protein - Chitinophaga sp. ysch24 - 7 TMS

9.B.105.4.7  Phosphatase PAP2 family protein of 197 aas and 6 TMSs.
  Example: PAP2 family protein of Rathayibacter sp.
  Protein: WP_160087698.1 - phosphatase PAP2 family protein - Rathayibacter sp. VKM Ac-2804 - 6 TMS

9.B.105.5.1  PAP2 family phosphodiesterase of 239 aas and 5 TMSs.
  Example: PAP2 protein of Bdellovibrio exovorus
  Protein: M4VRR5 - Uncharacterized protein - Bdellovibrio exovorus JSS - 4 TMS

9.B.105.5.2  Putative phosphodiesterase of 323 aas and 4 - 6 TMSs.
  Example: Phosphodiesterase of Bacteroides ovatu
  Protein: I9SUL5 - Uncharacterized protein - Bacteroides ovatus CL03T12C18 - 4 TMS

9.B.105.5.3  Phosphoesterase PA-phosphatase related protein of 234 aas and 6 probable TM
  Example: Phosphatase of Gemmatirosa kalamazoonesis
  Protein: W0RFP8 - Phosphoesterase PA-phosphatase related protein - Gemmatirosa kalamazoonesis - 5 TMS

9.B.105.6.1  Uncharacterised protein of 308 aas and 8 TMSs
  Example: UP of Dermatophilus congolensis
  Protein: SNV19554 - SNV19554.1 Uncharacterised protein - Dermatophilus congolensis - 8 TMS

9.B.105.6.2  Phosphatase PAP2 family protein of 357 aas and 8 TMSs.
  Example: PAP2 family protein of Bombiscardovia coagulans
  Protein: WP_094723436 - WP_094723436.1 phosphatase PAP2 family protein - Bombiscardovia coagulans - 8 TMS

9.B.105.6.3  Uncharacterized protein of 388 aas and 8 TMSs in a 1 + 5 + 2 arrangement.
  Example: UP of Tetrasphaera japonica
  Protein: WP_048551437.1 - hypothetical protein - Tetrasphaera japonica - 7 TMS